# ymcB to ymcA operon

Organism: Bacillus subtilis 168
Source: SubtiWiki

Genes in order:
1. ymcB (BSU_17010): tRNA methylthiotransferase
2. ymcA
